# BMPR2 (bone morphogenetic protein receptor type 2)

Organism: Homo sapiens
Source: CollecTRI2
Regulator class: other regulator or complex
Content: signed links from curated resources and from text mining of abstracts (ExTRI2); counts in brackets are statements of an increase or a decrease

Activated targets (3):
- POSTN (periostin): GOA
- HAMP (hepcidin antimicrobial peptide): GOA; PMID 18326817
- RUNX2 (RUNX family transcription factor 2): GOA; PMID 22684006
